Pathway figure: Using Answer Set Programming to Integrate RNA Expression with Signalling Pathway Information to Infer How Mutations Affect Ageing
Paper: Using Answer Set Programming to Integrate RNA Expression with Signalling Pathway Information to Infer How Mutations Affect Ageing. Irene Papatheodorou, et al. PLoS One. 2012;7(12):e50881. PMC3519537, F3

Caption: For the ‘grounding’ stage of ASP, with the tool ‘gringo’, we use our rule based representation (logic program), the pathway relations and the appropriately encoded gene expression data sets (facts). Gringo, then produces all possible ground facts, which are then handled by the solver, ‘clasp’, which uses the logic program with the integrity constraints to find consistent ‘answer sets’. Finally, using our own custom made program for path searches, we process the answer sets to identify affected paths in the experiment using each differentially expressed or mutant gene as a starting point and longevity as the end point. These paths are split into primary or secondary effects using the information on the longevity phenotype, acquired by survival assays, complementary to each experiment.
